Text mining of the figure suggests these Homo sapiens genes: MMP3, PTBP1, HNRNPA1

Caption: (1) AC acts on tumor-associated proteins, such as MMP3, and enhances 5-Fu chemosensitivity by downregulating the tumor suppressor inflammatory factor C-Myc (A in the figure), upregulating the NF-κB pathway, and increasing miR-142-3p expression (P in the figure). (2) SchA upregulates miR-195 in colon cancer (P in the figure) and acts on the PI3K/AKT and NF-κB pathways to increase 5-Fu chemosensitivity. (3) KMP acts on heterogeneous nuclear ribonucleoprotein A1 (hnRNPA1) and polypyrimidine bundle binding protein (PTBP1) targets to upregulate miR-339-5p expression. The expression of M2-type pyruvate kinase (PKM2) is decreased by miR-339-5p, while PKM1 is stimulated by the direct targeting of hnRNPA1 and PTBP1, enhancing chemosensitivity
Paper: Natural Products Treat Colorectal Cancer by Regulating miRNA. Shuoxi Guo, et al. Pharmaceuticals (Basel). 2023 Aug;16(8). PMC10459054, F4
Pathway figure: Natural Products Treat Colorectal Cancer by Regulating miRNA
